Tetrachlorodibenzodioxin
Cavia, Comparative Toxicogenomics Database, MeSH D013749

Tetrachlorodibenzodioxin binds to protein:
- AHR (PMID 25082669)

Interactions in context:
- AG 1879 inhibits the reaction [Tetrachlorodibenzodioxin binds to AHR protein] (PMID 25082669)
- Tetrachlorodibenzodioxin binds to and results in increased activity of AHR protein (PMID 2982617)
